Xaa-Arg dipeptidase
Rhea reaction RHEA:59628

Enzyme classification: EC 3.4.13.4, Xaa-Arg dipeptidase
Equation: N(2)-(4-aminobutanoyl)-L-arginine + H2O = 4-aminobutanoate + L-arginine
Left side:
- N(2)-(4-aminobutanoyl)-L-arginine [N2-(4-aminobutanoyl)-L-argininium]: CHEBI:143158; formula C10H22N5O3, charge 1; SMILES NC(=[NH2+])NCCC[C@H](NC(=O)CCC[NH3+])C(=O)[O-]
- H2O [water]: CHEBI:15377; formula H2O, charge 0; SMILES O
Right side:
- 4-aminobutanoate [γ-aminobutyric acid zwitterion]: CHEBI:59888; formula C4H9NO2, charge 0; SMILES [NH3+]CCCC(=O)[O-]
- L-arginine [L-argininium(1+)]: CHEBI:32682; formula C6H15N4O2, charge 1; SMILES NC(=[NH2+])NCCC[C@H]([NH3+])C(=O)[O-]
Reaction SMILES (left to right): NC(=[NH2+])NCCC[C@H](NC(=O)CCC[NH3+])C(=O)[O-].[H]O[H]>>[NH3+]CCCC(=O)[O-].NC(=[NH2+])NCCC[C@H]([NH3+])C(=O)[O-]
Status: approved, chemically balanced.

Enzymes curated in Swiss-Prot (2 proteins, 2 organisms):
- Homo sapiens (Human): PM20D2, Xaa-Arg dipeptidase (Q8IYS1; physiological direction left-to-right; experimental; PMID:24891507)
- Mus musculus (Mouse): Pm20d2, Xaa-Arg dipeptidase (A3KG59; physiological direction left-to-right; experimental; PMID:24891507)

Literature: PMID:24891507, PMID:5436646
